MNXR150223: Protein-N(pai)-phosphohistidine:N-Acetyl-D-galactosamine N(pai)-phosphotransferase

Reaction: N-acetyl-alpha-D-galactosamine + Protein N(pi)-phospho-L-histidine = N-acetyl-D-galactosamine 6-phosphate + 2 H(+) + Protein histidine
Mass and charge balanced.
Compounds:
- N-acetyl-alpha-D-galactosamine (MNXM1105934; chebi:40356), C8H15NO6, charge 0, SMILES CC(=O)N[C@@H]1[C@@H](O)[C@@H](O)[C@@H](CO)O[C@@H]1O
- Protein N(pi)-phospho-L-histidine (MNXM90093; keggC:C04261), C7H9N4O5P*2, charge 0, SMILES [*]NC(=O)[C@H](CC1=CN=CN1P(=O)(O)O)NC([*])=O
- N-acetyl-D-galactosamine 6-phosphate (MNXM1107574; chebi:71673), C8H14NO9P, charge -2, SMILES CC(=O)N[C@H]1C(O)O[C@H](COP(=O)([O-])[O-])[C@H](O)[C@@H]1O
- H(+) (MNXM1; mnx:PROTON), H, charge 1, SMILES [H+]
- Protein histidine (MNXM3704; keggC:C00615), C7H8N4O2*2, charge 0, SMILES [*]NC(=O)[C@H](CC1=CNC=N1)NC([*])=O
EC numbers: 2.7.1.69 (Transferred entry: 2.7.1.191, 2.7.1.192, 2.7.1.193, 2.7.1.194, 2.7.1.195, 2.7.1.196, 2.7.1.197, 2.7.1.198, 2.7.1.199, 2.7.1.200, 2.7.1.201, 2.7.1.202, 2.7.1.203, 2.7.1.204, 2.7.1.205, 2.7.1.206, 2.7.1.207 and 2.7.1.208)

The same reaction in each source database:
- ModelSEED rxn11878 (Protein-N(pai)-phosphohistidine:N-Acetyl-D-galactosamine N(pai)-phosphotransferase; N(pai)-phosphotransferase; Protein-N(pai)-phosphohistidine:N-Acetyl-D-galactosamine; R08366; protein-N(pi)-phosphohistidine:N-acetyl-D-galactosamine 6-phosphotransferase): N-Acetyl-D-chondrosamine + Protein N-pros-phosphohistidine = N-Acetyl-D-galactosamine 6-phosphate + Protein histidine
